Organism: Pseudomonas aeruginosa PAO1
Location: Cytoplasmic
General function: phosphorelay signal transduction system, regulation of transcription, DNA-templated
Specific function: phosphorelay response regulator activity, DNA binding

Gene Ontology:
Function: phosphorelay response regulator activity; DNA binding
Process: phosphorelay signal transduction system; regulation of transcription, DNA-templated

Protein: PmrA: two-component regulator system response regulator PmrA (pmrA, PA4776)